Organism: Homo sapiens

Regulation collected from pathway and interaction resources:
SOX9 (Transcription factor SOX-9) induces transcription of [this gene product] [ExTRI, NTNU.Curated; PMID 21637323]
hsa-miR-21 targets the mRNA of [this gene product] [miRTarBase; PMID 23206776]
Binding partners, no direction known: APLP1 [HPRD, SPIKE; PMID 16169070]; LMO4 [HPRD, SPIKE; PMID 15231748]; TCF12 [HINT, HuRI, Lit-BM-17, MPPI; PMID 10601570, 21771727]; TCF3 [HPRD, Lit-BM-17; PMID 11591653, 21771727]

Intercellular roles and location: intracellular

Target: TCF21
Identifier: O43680
Protein name: Transcription factor 21